Endothelin and hepatic wound healing
Endothelin and hepatic wound healing. Al-karim Khimji, et al. Pharmacol Res. ;63(6):512-518. PMC4129451, Figure 2

Pre-pro ET-1, the canonical precursor is synthesized as a product of transcription from preproendothelin , a 203-amino acid peptide that cleaved at dibasic sites by furin-like endopeptidases to form intermediate ETs, and then big ET's which are 38 to 40 amino acid residues. The intermediate and big ET's have no biological activity but undergo cleavage at Trp-21- Val/Ile-22 by specific endothelin-converting enzymes (ECE), to yield a the mature 21aa ET-1 which is biologically active (from Khimji AK and Rockey DC. Endothelin-biology and disease. Cell Signal 2010 11: 1615 with permission).
